Pathway figure: Intracellular escape strategies of Staphylococcus aureus in persistent cutaneous infections
Paper: Intracellular escape strategies of Staphylococcus aureus in persistent cutaneous infections. Leonie Huitema, et al. Exp Dermatol. ;30(10):1428-1439. PMC8110615, F2
Candidate Homo sapiens genes, from OCR of the figure and alias matching: CD4, NELFCD, FLNB, USO1, NXF1, SEC14L2, TAP1, TAP2, ABCB9, CD8A, CD8B

Caption: Activation of different T-cell populations through different pathways of antigen presentation. After host cell internalization, Staphylococcus aureus generally route through the phagosomal degradation pathway that, under normal circumstances, terminates into a highly degradative organelle with a low pH, the phagolysosome. 1) To circumvent lysosomal degradation, S. aureus can adapt to a low pH tolerant small colony variants (SCV)-like phenotype. 2) Staphylococcus aureus can also hide in autophagosomes where it prevents fusion with lysosomes preventing degradation and presentation on major histocompatibility complex (MHC) class II molecules. 3) Staphylococcus aureus that end up in the cytosol are ubiquitinated but not targeted for proteasomal degradation and subsequent MHC class I presentation escaping a cytotoxic T-cell response. 4) Staphylococcus aureus can also manipulate the expression of co-stimulatory molecules preventing an effective T-cell response
